iECO103_1326: Methionine Metabolism
Organism: Escherichia coli O103:H2 str. 12009
14 reactions and 13 genes.

- S-Adenosyl-L-homocysteine + H2O -> Adenine + S-Ribosyl-L-homocysteine in the cytosol. S-adenosylhomocysteine nucleosidase (EC 3.2.2.9), encoded by pfs. Rhea 17806, 17808; KEGG R00194; MetaNetX MNXR95625.
- S-Ribosyl-L-homocysteine -> 4,5-dihydroxy-2,3-pentanedione + L-Homocysteine in the cytosol. S-ribosylhomocysteine cleavage enzyme (EC 4.4.1.21), encoded by luxS. Rhea 17754, 17753; KEGG R01291; MetaNetX MNXR104026.
- 4,5-dihydroxy-2,3-pentanedione -> (2R,4S)-2-methyl-2,4-dihydroxydihydrofuran-3-one in the cytosol. 4,5-dihydroxy-2,3-pentanedione cyclization (spontaneous), spontaneous (no gene). Rhea 35157, 35158; MetaNetX MNXR97442.
- H2O + (2R,4S)-2-methyl-2,4-dihydroxydihydrofuran-3-one -> (2R,4S)-2-methyl-2,3,3,4-tetrahydroxytetrahydrofuran in the cytosol. (2R,4S)-2-methyl-2,3,3,4-tetrahydroxytetrahydrofuran synthesis (spontaneous), spontaneous (no gene). Rhea 35161, 35162; MetaNetX MNXR101756.
- 4,5-dihydroxy-2,3-pentanedione -> H2O + 4-hydroxy-5-methyl-3(2H)-furanone in the cytosol. 4,5-dihydroxy-2,3-pentanedione cyclization (spontaneous), spontaneous (no gene). MetaNetX MNXR97441.
- 5-Methyltetrahydrofolate + L-Homocysteine -> H+ + L-Methionine + 5,6,7,8-Tetrahydrofolate in the cytosol. Methionine synthase (EC 2.1.1.13), encoded by metH or metE. Rhea 11173, 11175; KEGG R00946; MetaNetX MNXR101481.
- ATP + H2O + L-Methionine -> S-Adenosyl-L-methionine + Phosphate + Diphosphate in the cytosol. Methionine adenosyltransferase (EC 2.5.1.6), encoded by metK. Rhea 21082, 21081; KEGG R00177; MetaNetX MNXR101407.
- Hydrogen peroxide + L-Methionine -> H2O + L-Methionine Sulfoxide in the cytosol. Methionine oxidation (spontaneous), spontaneous (no gene). MetaNetX MNXR101479.
- L-Methionine Sulfoxide + Reduced thioredoxin -> H2O + L-Methionine + Oxidized thioredoxin in the cytosol. L-methionine-S-oxide reductase (EC 1.8.4.14, 1.8.4.13), encoded by (msrA and trxC) or (msrA and trxA). KEGG R02025; MetaNetX MNXR101484.
- Hydrogen peroxide + L-Methionine -> H2O + L-methionine-R-sulfoxide in the cytosol. Methionine oxidation 2 (spontaneous), spontaneous (no gene). MetaNetX MNXR138590.
- L-methionine-R-sulfoxide + Reduced thioredoxin -> H2O + L-Methionine + Oxidized thioredoxin in the cytosol. L-methionine-R-sulfoxide reductase (EC 1.8.4.14), encoded by (yeaA and trxC) or (yeaA and trxA). KEGG R07608; MetaNetX MNXR138594.
- L-Homoserine + Succinyl-CoA -> CoA + O-Succinyl-L-homoserine in the cytosol. Homoserine O-succinyltransferase (EC 2.3.1.46), encoded by metA. Rhea 22010, 22011; KEGG R01777; MetaNetX MNXR100741.
- L-Cysteine + O-Succinyl-L-homoserine -> L-Cystathionine + H+ + Succinate in the cytosol. O-succinylhomoserine lyase (L-cysteine) (EC 2.5.1.48), encoded by metB. Rhea 20398, 20399; KEGG R03260; MetaNetX MNXR104380.
- L-Cystathionine + H2O -> L-Homocysteine + Ammonium + Pyruvate in the cytosol. Cystathionine b-lyase (EC 4.4.1.8), encoded by malY or metC. Rhea 13967, 13965; KEGG R01286; MetaNetX MNXR96469.